PF 956980
organism not stated, Comparative Toxicogenomics Database, MeSH C554945

PF 956980 results in decreased activity of protein:
- JAK3 (PMID 23968543)
